Curated chemical-gene interactions, Comparative Toxicogenomics Database
Organism: Chlorocebus aethiops

Effects on cell and tissue processes:
- [the compound affects endosome organization] which affects early endosome, in Vero Cells (PMID 32194981)
- [the compound affects endosome organization] which affects endolysosome, in Vero Cells (PMID 32194981)
- the compound affects endosome organization, in Vero Cells (PMID 32194981)
- the compound results in decreased intracellular transport of virus, in Vero Cells (PMID 32194981)
- [the compound results in decreased viral life cycle] which results in decreased intracellular transport of virus, in Vero Cells (PMID 32194981)
- the compound results in decreased viral entry into host cell, in Vero Cells (PMID 32194981)
- [the compound results in decreased viral life cycle] which results in decreased viral entry into host cell, in Vero Cells (PMID 32194981)
- the compound results in decreased viral life cycle, in Vero Cells (PMID 32150618, 32194981, 32285930)

Compound: Hydroxychloroquine (MeSH D006886)
